Automatic matches of the figure's words to Homo sapiens gene names (unchecked): TBL1XR1, VPS51, ANGPTL1, ANGPT4, SLC9A3, PTPA, AGTR1, ATR, ANTXR1, MMAB, SERPINA2

Caption: Renal proximal tubule cell AT2R/PP2A AB55αC signaling pathway by which receptor activation increases cyclic GMP (cGMP) production, inhibits Na+ reabsorption, and induces natriuresis. Green arrows indicate stimulation, red arrows depict internalization and inactivation, red lines depict inhibition, blue arrows stand for effects on ion exchanges by Na+ transporters, and dashed arrows indicate impaired/reduced responses. AT2R activation by exogenous nonpeptide agonist C21 stimulates AT2R recruitment from intracellular sites to the apical plasma membranes of renal proximal tubule cells via PP2A-dependent signaling, reinforcing, and sustaining the natriuretic response. AT2R activation via a PP2A AB55αC signaling pathway increases cGMP production, which internalizes and inactivates major Na+ transporter molecules Na+-H+-exchanger-3 (NHE-3) and Na+-K+-ATPase (NKA), counterbalancing AT1R actions to increase Na+ reabsorption by stimulating these transporters.
Paper: The Angiotensin AT2 Receptor: From a Binding Site to a Novel Therapeutic Target. U. Muscha Steckelings, et al. Pharmacol Rev. 2022 Oct;74(4):1051-1135. PMC9553111, F9
Pathway figure: Angiotensin AT2 Receptor: From a Binding Site to a Novel Therapeutic Target
